Clrn1 (MGI:MGI:2388124)
Organism: Mus musculus
Type: Gene Ontology causal activity model

Annotated activities:
- Clrn1 acts causally upstream of or within positive regulation of lamellipodium assembly [PMID 19423712]
- Clrn1 acts causally upstream of or within neuromuscular process controlling balance [PMID 19414487]
- Clrn1 acts causally upstream of or within auditory receptor cell development (results in development of cochlear inner hair cell) [PMID 19414487]
- Clrn1 acts causally upstream of or within auditory receptor cell development (results in development of cochlear outer hair cell) [PMID 19414487]
- Clrn1 acts causally upstream of or within cell motility [PMID 19423712]
- Clrn1 acts causally upstream of or within actin filament organization [PMID 19423712]
- Clrn1 acts causally upstream of or within auditory receptor cell stereocilium organization (occurs in cochlear outer hair cell) [PMID 19423712]
- Clrn1 acts causally upstream of or within auditory receptor cell stereocilium organization [PMID 19414487]
- Clrn1 acts causally upstream of or within sensory perception of sound [PMID 19414487]
Other statements:
- Clrn1 (located in basal part of cell (part of cochlear inner hair cell; part of organ of Corti)) [PMID 19539019]
- Clrn1 (located in basal part of cell (part of cochlear outer hair cell; part of organ of Corti)) [PMID 19539019]
- Clrn1 (located in lamellipodium) [PMID 19423712]
- Clrn1 (located in microtubule cytoskeleton (part of auditory hair cell)) [PMID 19539019]
- Clrn1 (located in microvillus) [PMID 19423712]
- Clrn1 (located in plasma membrane) [PMID 19423712]
- Clrn1 (located in stereocilium (part of cochlea)) [PMID 19539019]
- Clrn1 (located in trans-Golgi network transport vesicle (part of auditory hair cell)) [PMID 19539019]